COA4 (SGD:S000004208)
Organism: Saccharomyces cerevisiae S288C
Type: Gene Ontology causal activity model

Annotated activities:
- COA4 acts in mitochondrial respiratory chain complex assembly [PMID 19703468]
- COA4 acts in mitochondrial respiratory chain complex IV assembly [PMID 20624914]
- COA4 has no recorded molecular function [GO_REF:0000015]
Other statements:
- COA4 (located in cytoplasm) [PMID 14562095]
- COA4 (located in mitochondrial intermembrane space) [PMID 20624914]
- COA4 (located in nucleus) [PMID 14562095]